# Lgr4+Lrp5
Organism: Mus musculus

Ligands in cell-cell communication lists:
- Rspo4 (R-spondin-4): listed by LIANA mouse consensus